Pathway figure: Aberrant expression of lncRNAs and mRNAs in patients with intracranial aneurysm
Paper: Aberrant expression of lncRNAs and mRNAs in patients with intracranial aneurysm. Wen Wang, et al. Oncotarget. 2017 Jan 10;8(2):2477-2484. PMC5356817, F5
Automatic matches of the figure's words to Homo sapiens gene names (unchecked): LCP2, CD4, IGSF6, MYLK, MYL9, TLR1, FCGR2B, C1QC, TNFSF8, ACTG2, CTSC, PRKG1, ROCK1, ADRA1A, LY86, THEMIS2, DES, MYH11, CD14, TPM2, MYOM1, ITGB2, CYBA, AIF1, MYOT

Caption: A. 24 lncRNAs interacted with 8 mRNAs in the vascular smooth muscle contraction pathway. B. 10 lncRNAs interacted with 10 mRNAs in the GO term of immune response. C. 7 lncRNAs interacted with 7 mRNAs in the GO term of inflammatory response. D. 31 lncRNAs interacted with 9 mRNAs in the muscle contraction pathway. Yellow, lncRNA; Green, mRNA.
